Text mining of the figure suggests these Homo sapiens genes: CCND1, HEY, MMP9

Caption: Diagram of Notch signaling. Notch signaling pathway plays a pivotal role in the development and progression of PC via regulating its target genes. γ-secretase inhibitors and natural agents could be inhibitors of Notch pathway in PC cells.
Paper: Role of Notch signaling pathway in pancreatic cancer. Jiankun Gao, et al. Am J Cancer Res. 2017;7(2):173-186. PMC5336494, Figure 1
Pathway figure: Diagram of Notch signaling
